# cel-miR-35-3p

Organism: Caenorhabditis elegans
Source: miRTarBase
Content: experimentally tested microRNA to target interactions; genes are those of the organism named

Repressed targets with strong evidence (2):
- gld-1 (Female germline-specific tumor suppressor gld-1): Luciferase reporter assay, qRT-PCR (site CCTGCAGAATCTTCCCGGTT); Luciferase reporter assay, qRT-PCR, Next Generation Sequencing (NGS); PMID 21691303, 26554708
- lin-23 (F-box domain-containing protein;F-box/WD repeat-containing protein lin-23): Luciferase reporter assay, qRT-PCR (site TACTGATCTTCAACCGGTG); PMID 21691303
